# Deoxyinosine
Organism: Mus musculus

Receptors in cell-cell communication lists:
Slc29a2 (Equilibrative nucleoside transporter 2): listed by MEBOCOST; metabolite transporter